Compound: Dichlobenil
KEGG compound C11040
Also called: 2,6-Dichlorobenzonitrile

Properties:
* Formula: C7H3Cl2N
* Exact mass: 170.9643
* Mol weight: 172.01

Classification:
* Pesticides > Pesticides > Herbicides > Nitrile herbicides

Cross-references:
* CAS: 1194-65-6
* PubChem: 13223
* ChEBI: 943
* NIKKAJI: J3.365K
